CES1 (Liver carboxylesterase 1, P23141), Homo sapiens

Lipid metabolism enzyme curated in SwissLipids (SLP:000001265). Curated reactions: 4.

1. H2O + (9Z-octadecenoyl)-cholesterol => H+ + cholesterol + (9Z)-octadecenoate (RHEA:33876)
2. H2O + 2-(5Z,8Z,11Z,14Z)-eicosatetraenoylglycerol => (5Z,8Z,11Z,14Z)-eicosatetraenoate + glycerol + H+ (RHEA:26133)
3. H2O + 1-glyceryl-prostaglandin E2 => H+ + Prostaglandin E2 + glycerol (RHEA:48297)
4. H2O + 1-glyceryl-prostaglandin F2alpha => Prostaglandin F2 + glycerol + H+ (RHEA:48301)